Proposed pathway to labdane-type diterpenes predominant in C
Genus Cistus: a model for exploring labdane-type diterpenes' biosynthesis and a natural source of high value products with biological, aromatic, and pharmacological properties. Dimitra Papaefthimiou, et al. Front Chem. 2014;2:35. PMC4052220, F2

Proposed pathway to labdane-type diterpenes predominant in C. creticus resin. A protonation-initiated cyclization catalyzed by CcCLS converts GGDP to the stable bicyclic intermediate copal-8-ol diphosphate. A second ionization-initiated cyclization of copal-8-ol diphosphate results in the formation of manoyl oxide isomers, while labd-13-en-8α,15-diol could be formed either by phosphatase activity or type A diterpene synthase activity. Similarly a different phosphorylated intermediate, labd-7,13-dien-15-yl diphosphate is hypothesized to be converted to labd-7,13-dien-15-ol and then further processed to produce its derivative labd-7,13-dien-15-yl acetate. The acetylated products need the function of novel acetyltransferase(s). Black arrows indicate the biosynthetic steps that involve already characterized enzymes. Question marks indicate pathway steps that have not yet been characterized.
